Curated chemical-gene interactions, Comparative Toxicogenomics Database
Organism: Homo sapiens

The compound results in decreased expression of protein:
- ITGB4, LAMC2 (PMID 14687228)
- BCL2 (PMID 12921874)

The compound results in decreased activity of protein:
- CYP2B6 (PMID 17164692)
- CYP3A4 (PMID 16416302)

The compound results in increased expression of protein:
- FASLG (PMID 12921874)
- FOS (PMID 32454074)

The compound results in decreased expression of mRNA:
- CYP3A4 (PMID 16837568)

The compound results in increased expression of mRNA:
- FOS (PMID 32454074)

Interactions in context:
- the compound inhibits the reaction [Mustard Gas results in increased expression of CXCL8 mRNA] (PMID 17524151)
- the compound inhibits the reaction [Mustard Gas results in increased expression of CXCL8 protein] (PMID 17524151)
- the compound inhibits the reaction [CYP3A4 protein results in increased hydroxylation of Testosterone] (PMID 16416302)
- the compound inhibits the reaction [Mustard Gas results in increased expression of IL1B mRNA] (PMID 17524151)
- the compound inhibits the reaction [Mustard Gas results in increased expression of IL1B protein] (PMID 17524151)
- the compound inhibits the reaction [Mustard Gas results in increased expression of IL6 mRNA] (PMID 17524151)
- the compound inhibits the reaction [Mustard Gas results in increased expression of IL6 protein] (PMID 17524151)
- the compound inhibits the reaction [Mustard Gas results in increased expression of NOS2 protein] (PMID 17524151)
- the compound inhibits the reaction [Mustard Gas results in increased expression of TNF mRNA] (PMID 17524151)
- the compound inhibits the reaction [Mustard Gas results in increased expression of TNF protein] (PMID 17524151)

Effects on cell and tissue processes:
- the compound results in increased apoptotic process, in Lymphocytes (PMID 12642851)
- the compound results in increased apoptotic process, in Blood, Leukocytes, Mononuclear (PMID 12921874)
- the compound results in decreased calcium-mediated signaling, in Th1 Cells (PMID 19251402)
- the compound results in decreased calcium-mediated signaling, in Th2 Cells (PMID 19251402)
- the compound results in decreased cellular metabolic process, in Liver, Cell Line (PMID 32454074)
- the compound results in decreased leukocyte chemotaxis, in Th1 Cells (PMID 19251402)
- the compound results in decreased leukocyte chemotaxis, in Th2 Cells (PMID 19251402)
- the compound results in decreased leukocyte chemotaxis, in T-Lymphocytes, Regulatory (PMID 19251402)

Compound: Roxithromycin (MeSH D015575)
